Relations of Homo sapiens ZNF436-AS1 in Comparative Toxicogenomics Database, through Pathway Commons
This database curates links between chemicals and genes. Its gene-to-gene pairs are inferred by rule, often only because both genes are linked to the same chemical, so the cited papers may not show a direct effect.

ZNF436-AS1 has its expression controlled by INS [PMID 28628672]; NOG [PMID 27188386].
ZNF436-AS1 is affected by 3-isobutyl-1-methyl-7H-xanthine [PMID 28628672]; 4,4'-sulfonyldiphenol [PMID 28628672]; Resveratrol [PMID 23557933]; benzo[a]pyrene [PMID 27901495]; butanal [PMID 26079696]; carbamazepine [PMID 25979313]; cisplatin [PMID 27392435]; dexamethasone [PMID 28628672]; diazinon [PMID 22964155]; dorsomorphin [PMID 27188386]; entinostat [PMID 26272509, 27188386]; indometacin [PMID 28628672]; mercury dibromide [PMID 26272509, 27188386]; methylmercury chloride [PMID 28001369]; nickel atom [PMID 24768652]; p-chloromercuribenzoic acid [PMID 26272509, 27188386]; panobinostat [PMID 26272509, 27188386]; phenylmercury acetate [PMID 26272509, 27188386]; rotenone [PMID 29955902]; silicon dioxide [PMID 25895662]; sunitinib [PMID 31533062]; testosterone [PMID 33359661]; trichostatin A [PMID 24935251, 26272509, 27188386]; valproic acid [PMID 23179753, 24383497, 25192806, 25979313, 26272509, 27188386 and 1 more].